1-deoxy-D-xylulose 5-phosphate biosynthesis in Zymomonas mobilis subsp. mobilis (strain ATCC 31821 / ZM4 / CP4)

Class: Metabolic intermediate biosynthesis

Sub-pathway: 1-deoxy-D-xylulose 5-phosphate from D-glyceraldehyde 3-phosphate and pyruvate
Step 1 of 1: 1-deoxy-D-xylulose-5-phosphate synthase 1, gene dxs1 (ZMO1234), UniProt Q5NN52, EC 2.2.1.7
  D-glyceraldehyde 3-phosphate + pyruvate + H(+) = 1-deoxy-D-xylulose 5-phosphate + CO2 [RHEA:12605]
  Cofactors: Mg(2+), thiamine diphosphate
  Function: Catalyzes the acyloin condensation reaction between C atoms 2 and 3 of pyruvate and glyceraldehyde 3-phosphate to yield 1-deoxy-D-xylulose-5-phosphate (DXP).
  Evidence for the pathway: by sequence model
Step 1 of 1: 1-deoxy-D-xylulose-5-phosphate synthase 2, gene dxs2 (ZMO1598), UniProt Q5NM38, EC 2.2.1.7
  D-glyceraldehyde 3-phosphate + pyruvate + H(+) = 1-deoxy-D-xylulose 5-phosphate + CO2 [RHEA:12605]
  Cofactors: Mg(2+), thiamine diphosphate
  Function: Catalyzes the acyloin condensation reaction between C atoms 2 and 3 of pyruvate and glyceraldehyde 3-phosphate to yield 1-deoxy-D-xylulose-5-phosphate (DXP).
  Evidence for the pathway: by sequence model
